Organism: Lactobacillus acidophilus (strain ATCC 700396 / NCK56 / N2 / NCFM)

Sub-pathway: D-glyceraldehyde 3-phosphate and acetaldehyde from 2-deoxy-alpha-D-ribose 1-phosphate
Step 2 of 2: Deoxyribose-phosphate aldolase, gene deoC (LBA0391), UniProt Q5FLZ2, EC 4.1.2.4
  2-deoxy-D-ribose 5-phosphate = D-glyceraldehyde 3-phosphate + acetaldehyde [RHEA:12821]
  Location: Cytoplasm
  Function: Catalyzes a reversible aldol reaction between acetaldehyde and D-glyceraldehyde 3-phosphate to generate 2-deoxy-D-ribose 5-phosphate.
  Evidence for the pathway: by sequence model

Pathway: 2-deoxy-D-ribose 1-phosphate degradation (carbohydrate degradation) in Lactobacillus acidophilus (strain ATCC 700396 / NCK56 / N2 / NCFM).
